Stt3a, STT3A, subunit of the oligosaccharyltransferase complex (catalytic) (Rattus norvegicus)

Lipid-related gene in the LIPID MAPS Proteome Database (LMP013598). Gene ID 500972. UniProt B4F7C9.

Synonyms: Itm1; RGD1565793;
Alternate names: dolichyl-diphosphooligosaccharide--protein glycosyltransferase subunit STT3A; integral membrane protein 1; integral transmembrane protein 1; STT3, subunit of the oligosaccharyltransferase complex, homolog A;
Map Location: 8q21
KEGG pathways: Metabolic pathways; N-Glycan biosynthesis; N-glycosylation by oligosaccharyltransferase; Protein processing in endoplasmic reticulum
GO function: dolichyl-diphosphooligosaccharide-protein glycotransferase activity (IEA)
GO process: co-translational protein modification (IEA); protein N-linked glycosylation via asparagine (ISS)
GO component: oligosaccharyltransferase complex (ISS)
Domains: Oligosaccharyl transferase, STT3 subunit